Signalling family: Cholesterol signalling
Organism: Mus musculus
Source: CellChatDB v2

Ligand -> receptor pairs (+ joins subunits):
Cholesterol (made or released through Cel) -> Rora (non-protein signaling; PMID 12467577)
Cholesterol (made or released through Cel) -> Rorc (non-protein signaling)
Cholesterol (made or released through Dhcr24) -> Rora (non-protein signaling; PMID 12467577)
Cholesterol (made or released through Dhcr24) -> Rorc (non-protein signaling)
Cholesterol (made or released through Dhcr7) -> Rora (non-protein signaling; PMID 12467577)
Cholesterol (made or released through Dhcr7) -> Rorc (non-protein signaling)
Cholesterol (made or released through Lipa) -> Rora (non-protein signaling; PMID 12467577)
Cholesterol (made or released through Lipa) -> Rorc (non-protein signaling)

Ligand-side genes: Cel (Bile salt-activated lipase); Dhcr24 (Delta(24)-sterol reductase); Dhcr7 (7-dehydrocholesterol reductase); Lipa (Lysosomal acid lipase/cholesteryl ester hydrolase)
Receptor genes: Rora (Nuclear receptor ROR-alpha); Rorc (Nuclear receptor ROR-gamma)